Type: chemical
Organism: Homo sapiens

Targets:
[this chemical] up-regulates the activity of OPRM1 by chemical activation. PMID 9686407

Regulator: 3-N-Me-Phe-morphiceptin
Identifier: CID:115335